Causal activity model. Organism: Homo sapiens.

1. acetylcholine-gated monoatomic cation-selective channel activity, enabled by acetylcholine-gated channel complex (made of CHRNA3, CHRNA5, CHRNB4) [direct assay: PMID 20881005]
   calcium(2+) (located in extracellular region) => calcium(2+) (located in cytoplasm) [PMID 20881005]
   occurs in: presynaptic membrane [PMID 20881005]
   part of: acetylcholine receptor signaling pathway [PMID 20881005]
   small-molecule activator (+): acetylcholine

Gene products: CHRNA3, CHRNA5, CHRNB4

Model: (CHRNA3:CHRNB4)2:CHRNA5 nAChR activated by acetylcholine. (Human)